Summary of interactions between ECM remodelling and kinase activity
PMC6363022

Automatic matches of the figure's words to Homo sapiens gene names (unchecked): LOX, CD44, DDR2, PDGFRB, SRC, RHO, STAT3, TGFBR2, EGFR, TGFBR1, EGF, HTRA1
